2-methyl-2H-pyrazole-3-carboxylic acid (2-methyl-4-o-tolylazophenyl)amide
Capra hircus, Comparative Toxicogenomics Database, MeSH C511621

Interactions in context:
- 2-methyl-2H-pyrazole-3-carboxylic acid (2-methyl-4-o-tolylazophenyl)amide inhibits the reaction [prochloraz promotes the reaction [ABCG2 protein results in increased transport of bisbenzimide ethoxide trihydrochloride]] (PMID 24389113)
- 2-methyl-2H-pyrazole-3-carboxylic acid (2-methyl-4-o-tolylazophenyl)amide inhibits the reaction [prochloraz results in increased activity of ABCG2 protein] (PMID 24389113)
- 2-methyl-2H-pyrazole-3-carboxylic acid (2-methyl-4-o-tolylazophenyl)amide inhibits the reaction [prochloraz results in increased expression of ABCG2 mRNA] (PMID 24389113)
- 2-methyl-2H-pyrazole-3-carboxylic acid (2-methyl-4-o-tolylazophenyl)amide inhibits the reaction [Tetrachlorodibenzodioxin promotes the reaction [ABCG2 protein results in increased transport of bisbenzimide ethoxide trihydrochloride]] (PMID 24389113)
- 2-methyl-2H-pyrazole-3-carboxylic acid (2-methyl-4-o-tolylazophenyl)amide inhibits the reaction [Tetrachlorodibenzodioxin results in increased activity of ABCG2 protein] (PMID 24389113)
- 2-methyl-2H-pyrazole-3-carboxylic acid (2-methyl-4-o-tolylazophenyl)amide inhibits the reaction [Tetrachlorodibenzodioxin results in increased expression of ABCG2 mRNA] (PMID 24389113)

Effects on cell and tissue processes:
- 2-methyl-2H-pyrazole-3-carboxylic acid (2-methyl-4-o-tolylazophenyl)amide inhibits the reaction [prochloraz promotes the reaction [ABCG2 protein affects positive regulation of transport]], in Madin Darby Canine Kidney Cells (PMID 24389113)
- 2-methyl-2H-pyrazole-3-carboxylic acid (2-methyl-4-o-tolylazophenyl)amide inhibits the reaction [Tetrachlorodibenzodioxin promotes the reaction [ABCG2 protein affects positive regulation of transport]], in Madin Darby Canine Kidney Cells (PMID 24389113)
